Organism: Arabidopsis thaliana
Source: PlantGSEA

Genes (494):
HWI1, NAC3, AT5G17440, AT1G60730, AT5G47610, AT3G04590, AT1G52930, AT1G49590, AT1G29640, AT4G02715, AT4G29110, AT1G79190, RING, AT4G33540, AT1G36060, AT5G10070, PUP10, AT5G47420, AT4G15610, LpxC3, SNRK2-8, NYC1, WRKY26, MES9, WRKY45,
AT1G71140, DELTA-OAT, EMB975, AT5G55560, HB-7, Rap2.6L, TPS10, AIRP1, AT1G23390, GRP3S, RD20, SR1, AT4G14160, SHM3, AT2G15960, AT5G55530, P5CR, CAX3, DIN2, AT1G26665, AT1G32650, PIF3, ATG8C, AT1G80130, AT1G76590,
FIP1, THA2, MYB3, GLT1, RCAR3, AT4G13530, AT5G02830, AT1G15350, ATRBP45C, ABS2, SWEET11, CSLB03, OSM34, APG8A, AT1G06640, AT1G78930, AT5G58570, AT5G24870, AT3G26080, BLH1, CIPK3, AT1G09620, AT3G19520, AT1G20280, AT2G01540,
ABCF3, NAC6, AT5G59540, AT3G08620, FBH4, AT1G13810, AT5G17190, CYSA, AT1G33350, AT5G64430, DCP2, AT1G01725, SAUR36, AT2G16890, MEE40, APM1, RBP45B, CYCT1;3, AT1G01640, AT4G17840, CAN, AT1G60740, ADF6, AT1G23780, AT1G08230,
CDF2, AT5G08750, BGLU11, DYL1, AT1G74910, AT4G25690, AT1G66130, AT4G32250, BSM, AT5G18640, CYP706A5, AT2G07000, AT1G13340, AT4G19410, AT3G58670, MGL, AT5G39140, AT3G24200, AT2G36835, AT5G24320, AT3G60180, ABF2, AT2G21560, RPS14, AT2G01100,
TGA1, AT2G01060, PR1, UBQ4, AT5G38895, AT5G47690, ML5, AT3G47800, PLPB, SHL1, AT3G01740, AT3G49790, HIPP22, AT5G23405, AT5G55970, AT3G01060, SKP2A, WRKY75, AT5G06370, AT4G25300, AT1G65280, AT1G21920, SEF, AT1G21000, AT2G36320,
UMAMIT29, RD2, DCP5, AT5G11090, AT5G06450, CYP71A21, AT2G45620, LHY, TOC34, AT2G36340, AT2G21180, GT-1, ABF4, WDR55, AT5G01880, CAX7, NAC089, AT5G40720, NIT3, AT1G68070, LARP1a, AT3G24080, AT5G16680, UGE1, DEG9,
AT3G10810, GRF8, AT3G54760, AT5G19850, THA1, BGLU25, NIT2, AT5G03230, AT3G23880, NAP, UGT84A3, AT4G34450, CXE5, AT3G62650, ALDH7B4, AT1G16040, XYL4, CCOAMT, AT1G77145, IBR10, UPL4, NAC047, AT1G80000, SCL3, AT3G53970,
AT5G50230, AT1G49840, AT1G14340, AT2G30530, AMY1, AT5G53730, AT2G37750, AT5G39520, AT1G61200, TOM2A, FBL17, GID1C, ILP1, AT3G54830, AT2G46550, EMB2777, AT2G39400, AT5G23920, Toc90, AT1G35780, AT5G16880, PMT6, AT1G19530, AT1G73820, AT4G33150,
AT1G09500, AT4G01410, AT4G39140, UGT85A4, GRXS13, TRFL6, AT1G02470, AT5G59950, MYB59, AT1G77480, AT5G25360, AT5G17760, AT4G32340, ASP3, CM1, AT2G41250, ACBP2, AT1G49470, AT5G12190, PI4K GAMMA 7, AT5G42420, AT5G52820, AT4G19420, AT3G51730, VAMP724,
HIR1, UGT74F2, AT1G69800, AT1G73180, CHI, UBQ13, KELP, CIPK5, XTH25, AT2G18750, RS41, VAMP713, AT3G58180, AT1G73650, AT5G41350, AT3G12590, AT5G65990, CAT3, ARP8, AT2G34750, CSLB04, HB-1, AT2G41190, BAM4, AT2G25450,
AT1G34440, ERF1-1, STRS1, BT2, ATG8B, AT2G05540, AT5G25280, AT3G53630, MRL1, AT5G06360, CBP20, AT3G51870, AT2G19870, DJ1C, AT5G47180, YLS2, AT4G05460, AT3G07760, UBC32, AT3G10320, WRKY4, CRF7, ARIA, SFR2, AT3G16740,
AT3G57490, AT4G19390, APP1, AT3G05935, RS2Z33, AT4G40050, AT5G07950, AT3G07870, AT3G11830, AT1G54575, RTFL8, AT5G23870, MOS1, AT3G32980, AT3G54500, EXPA11, UBQ12, AT5G58370, AT4G09760, GLYI7, MBD02, AT1G22930, EX1, GSTU8, PDX2,
RPT5B, PHT4;5, AT4G12290, AT5G43210, FIB1, AT3G16190, AT1G80930, AT3G53980, AT3G51000, AT3G03880, IBH1, AT3G04780, AKR4C8, AT1G56220, AT3G56080, IVD, AT1G15250, AT1G09290, TAT7, NAC019, AT3G26730, AT3G14280, SAC3C, LOG8, AT5G39590,
AT4G18580, AT4G39190, AT3G19800, TI1, HB-12, AT5G16610, TET3, AT4G05590, Tic20-IV, AT1G12390, PDF1.4, BETA-OHASE 1, DSS1(I), EMB1968, DL1, UMAMIT28, AT1G79520, RD26, AT1G15400, AT3G11100, JAZ11, NFU3, AT4G37520, FAB1A, AT2G04410,
AT1G16810, HPT1, FDH, AT1G28580, AT2G23070, MEMB11, HCF152, SPA2, UMAMIT40, AT3G07660, ATB' ALPHA, AT4G28200, APEM9, GR, CLT3, AT5G64270, AT1G27480, NAS3, ORG4, AT5G36160, AT5G58575, AT1G16320, AT1G64050, AXS1, AT3G15290,
AT4G33080, AIRP2, GASA1, SAG13, AT5G57650, AT5G02710, AT2G13840, AT5G01350, UMAMIT33, CYP72A15, FER1, ACX2, AT2G21210, AT3G05937, AT4G32900, AT4G22380, AT3G02220, HIS1-3, CYP72A10, AT5G25770, RGLG2, NBR1, EBF2, SIS, AT4G02860,
HAB2, AT3G10770, AT5G20460, PTP1, AT1G45230, UBC12, ABCG22, AT1G09480, MES16, AT5G10710, LTP5, GSTZ1, HGO, YSL6, AT1G70810, COR27, AT2G01440, UMAMIT44, AT4G02210, AT2G22690, AT1G64490, AT3G21790, AT5G14940, PTAC2, AT3G24120,
C/VIF1, UBC6, AT5G59530, AT1G73950, CYP89A9, BPC4, CAD1, PME31, ATG8D, PDS1, AT4G38060, AFB5, AT4G06599, STH, ORP2A, MES10, CNGC4, OXS3, ERS2, AT3G11600, ABF3, AT4G38540, PLC8, AT2G16595, WHY3,
AT5G39850, PP2-B1, NFXL1, AT5G57340, UMAMIT45, HVA22K, AT5G52660, RBP45A, CRR6, AT5G40690, AT5G23340, AT1G21780, BAM1, AT3G04350, ERF1-3, PAP17, AT1G52855, AT1G73380, SQE6

Upregulated genes between TEV and TEV-at infected plants (TableS2 PubmedID:18545680)

Set: ROMERO_TEV_TEV-AT-INFECTED_UP
Viruses adapt to their hosts by evading defense mechanisms and taking over cellular metabolism for their own benefit. Alterations in cell metabolism as well as side-effects of antiviral responses contribute to symptoms development and virulence. Sometimes, a virus may spill over from its usual host species into a novel one, where usually will fail to successfully infect and further transmit to new host. However, in some cases, the virus transmits and persists after fixing beneficial mutations that allow for a better exploitation of the new host. This situation would represent a case for a new emerging virus. Here we report results from an evolution experiment in which a plant virus was allowed to infect and evolve on a na?ve host. After 17 serial passages, the viral genome has accumulated only five changes, three of which were non-synonymous. An amino acid substitution in the viral VPg protein was responsible for the appearance of symptoms, whereas one substitution in the viral P3 protein the epistatically contributed to exacerbate severity. DNA microarray analyses show that the evolved and ancestral viruses affect the global patterns of host gene expression in radically different ways. A major difference is that genes involved in stress and pathogen response are not activated upon infection with the evolved virus, suggesting that selection has favored viral strategies to escape from host defenses
Authors: Liming Lai and Xijin Ge
Collection: Literature
